Reaction: octadecanoyl-CoA (MNXM1104352) + 1-hexadecanoyl-sn-glycero-3-phospho-(1D-myo-inositol) (MNXM1104719) + H(+) (MNXM1) = 1-Palmitoyl-2-stearoyl phosphatidylinositol (MNXM1133057) + CoA (MNXM727276)
Mass and charge balanced.

The same reaction in each source database:
- SABIO-RK: Stearoyl-CoA + 1-Palmitoyl-2-lysophosphatidylinositol = Coenzyme A + 1-Palmitoyl-2-stearoyl phosphatidylinositol

Names: 1-acylglycerol-3-phosphate O-acyltransferase
EC numbers: 2.3.1.51 (1-acylglycerol-3-phosphate O-acyltransferase)
Source identifiers: SABIO-RK 15635
MetaNetX MNXR195041
